Organism: Escherichia coli

Member: 3-phenylpropionate-dihydrodiol/cinnamic acid-dihydrodiol dehydrogenase, gene hcaB, UniProt P0CI32, EC 1.3.1.87
  3-(cis-5,6-dihydroxycyclohexa-1,3-dien-1-yl)propanoate + NAD(+) = 3-(2,3-dihydroxyphenyl)propanoate + NADH + H(+) [RHEA:25062] PMID:9603882
  (2E)-3-(cis-5,6-dihydroxycyclohexa-1,3-dien-1-yl)prop-2-enoate + NAD(+) = (2E)-3-(2,3-dihydroxyphenyl)prop-2-enoate + NADH + H(+) [RHEA:25066] PMID:9603882

Pathway: 3-phenylpropanoate degradation (aromatic compound metabolism) in Escherichia coli.
